A KEGG ortholog group

Pathways:
- Two-component system (map02020)

Name of this ortholog: copper resistance determinant CrdA
KEGG ortholog K29153
Symbol: crdA
